(4Z,15Z)-bilirubin IXalpha + UDP-alpha-D-glucuronate = (4Z,15Z)-bilirubin IXalpha C8-beta-D-glucuronoside + UDP
Rhea reaction RHEA:79067

Left side:
- (4Z,15Z)-bilirubin IXalpha [bilirubin(2−)]: CHEBI:57977; formula C33H34N4O6, charge -2; SMILES C=CC1=C(C)/C(=C/c2[nH]c(Cc3[nH]c(/C=C4\NC(=O)C(C)=C4C=C)c(C)c3CCC(=O)[O-])c(CCC(=O)[O-])c2C)NC1=O
- UDP-alpha-D-glucuronate [UDP-α-D-glucuronate(3−)]: CHEBI:58052; formula C15H19N2O18P2, charge -3; SMILES O=C([O-])[C@H]1O[C@H](OP(=O)([O-])OP(=O)([O-])OC[C@H]2O[C@@H](n3ccc(=O)[nH]c3=O)[C@H](O)[C@@H]2O)[C@H](O)[C@@H](O)[C@@H]1O
Right side:
- (4Z,15Z)-bilirubin IXalpha C8-beta-D-glucuronoside [(4Z,15Z)-bilirubin IXα C8-β-D-glucuronoside(2−)]: CHEBI:229704; formula C39H42N4O12, charge -2; SMILES C=CC1=C(C)/C(=C/c2[nH]c(Cc3[nH]c(/C=C4\NC(=O)C(C)=C4C=C)c(C)c3CCC(=O)O[C@@H]3O[C@H](C(=O)[O-])[C@@H](O)[C@H](O)[C@H]3O)c(CCC(=O)[O-])c2C)NC1=O
- UDP [UDP(3−)]: CHEBI:58223; formula C9H11N2O12P2, charge -3; SMILES O=c1ccn([C@@H]2O[C@H](COP(=O)([O-])OP(=O)([O-])[O-])[C@@H](O)[C@H]2O)c(=O)[nH]1
Reaction SMILES (left to right): C=CC1=C(C)/C(=C/C2=C(C)C(CCC(=O)[O-])=C(CC3=C(CCC(=O)[O-])C(C)=C(/C=C4\NC(=O)C(C)=C4C=C)N3)N2)NC1=O.O=C1C=CN([C@@H]2O[C@H](COP(=O)([O-])OP(=O)([O-])O[C@H]3O[C@H](C(=O)[O-])[C@@H](O)[C@H](O)[C@H]3O)[C@@H](O)[C@H]2O)C(=O)N1>>C=CC1=C(C)/C(=C/C2=C(C)C(CCC(=O)[O-])=C(CC3=C(CCC(=O)O[C@@H]4O[C@H](C(=O)[O-])[C@@H](O)[C@H](O)[C@H]4O)C(C)=C(/C=C4\NC(=O)C(C)=C4C=C)N3)N2)NC1=O.O=C1C=CN([C@@H]2O[C@H](COP(=O)([O-])OP(=O)([O-])[O-])[C@@H](O)[C@H]2O)C(=O)N1
Status: approved, chemically balanced.
Gene Ontology function: GO:0015020 glucuronosyltransferase activity
Specific form of: glucuronate acceptor + UDP-alpha-D-glucuronate = acceptor beta-D-glucuronoside + UDP + H(+) (RHEA:21032)

Enzymes curated in Swiss-Prot (3 proteins, 3 organisms):
- Homo sapiens (Human): UGT1A1, UDP-glucuronosyltransferase 1A1 (P22309; physiological direction left-to-right; experimental; PMID:24525562)
- Mus musculus (Mouse): Ugt1a1, UDP-glucuronosyltransferase 1A1 (Q63886; physiological direction left-to-right; by similarity)
- Rattus norvegicus (Rat): Ugt1a1, UDP-glucuronosyltransferase 1A1 (Q64550; physiological direction left-to-right; by similarity)

Literature: PMID:7945246, PMID:24525562, PMID:20668247, PMID:1898728
